Hps5 (MGI:MGI:2180307)
GO-CAM causal activity model. Organism: Mus musculus.

Annotated activities:
- Hps5 acts causally upstream of or within blood coagulation [PMID 6696991]
- Hps5 acts causally upstream of or within pigmentation [PMID 2379821]
- Hps5 acts causally upstream of or within organelle organization [PMID 12548288]
- Hps5 has protein binding; input Hps6 [PMID 12548288]